A drug

Properties:
- Formula: C17H13N3O6. 2H2O. 2Na
- Exact mass: 437.0811
- Mol weight: 437.31

Efficacy:
- Anti-inflammatory (gastrointestinal)

Diseases:
- Active ulcerative colitis

Interactions:
- Drug interaction

Class:
- Anti-inflammatory
- DG01504  Nonsteroidal anti-inflammatory drug (NSAID)
- DG01909  Anti-inflammatory drug, salicylic acid derivatives

The drug described above: Balsalazide disodium (USP)
KEGG drug D02715
Also called: Colazide (TN)

Classification:
- Anatomical Therapeutic Chemical (ATC) classification > A ALIMENTARY TRACT AND METABOLISM > A07 ANTIDIARRHEALS, INTESTINAL ANTIINFLAMMATORY/ANTIINFECTIVE AGENTS > A07E INTESTINAL ANTIINFLAMMATORY AGENTS > A07EC Aminosalicylic acid and similar agents > A07EC04 Balsalazide
- USP drug classification > Inflammatory Bowel Disease Agents > Aminosalicylates and/or Prodrugs > Balsalazide
- Drug groups > Anti-inflammatory > DG01504  Nonsteroidal anti-inflammatory drug (NSAID) > DG01909  Anti-inflammatory drug, salicylic acid derivatives > DG00100  Balsalazide
- Drug classes > Anti-inflammatory > DG01504  Nonsteroidal anti-inflammatory drug (NSAID)
- New drug approvals in the USA [br08319.html] > New molecular entities and new therapeutic biological products
- New drug approvals in the USA, Europe and Japan [br08328.html] > Approval dates by FDA, EMA and PMDA

Comment:
- Salicylic acid derivative
- ATC code: A07EC04
- Chemical structure group: DG00100
- Product (DG00100): D02715<US>

Cross-references:
- CAS: 150399-21-6
- PubChem: 17396882
- ChEBI: 59164
- LigandBox: D02715
